Molybdopterin biosynthesis in Haloferax volcanii (strain ATCC 29605 / DSM 3757 / JCM 8879 / NBRC 14742 / NCIMB 2012 / VKM B-1768 / DS2) (Halobacterium volcanii)

Class: Cofactor biosynthesis

Member: Probable molybdopterin synthase, gene moaE (HVO_1864), UniProt D4GSW7, EC 2.8.1.-
  Function: Converts molybdopterin precursor Z into molybdopterin. This requires the incorporation of two sulfur atoms into precursor Z to generate a dithiolene group. The sulfur is provided by the thiocarboxylated form of SAMP1 (Probable).
